MNXR170127: reaction in the MetaNetX namespace

Reaction: [Rab1 protein]-O(4)-(5'-adenylyl)-L-tyrosine + H2O = [Rab1 protein]-L-tyrosine + AMP
Not balanced or not checked.

The same reaction in each source database:
- Rhea 53740: [Rab1 protein]-O(4)-(5'-adenylyl)-L-tyrosine + H2O = [Rab1 protein]-L-tyrosine + AMP + H(+)
